Pathway figure: Dictyostelid signalling pathways evolved from an amoebozoan stress response
Paper: Evolution of Multicellular Complexity in The Dictyostelid Social Amoebas. Koryu Kin, et al. Genes (Basel). 2021 Apr;12(4):487. PMC8067170, F3

Caption: Dictyostelid signalling pathways evolved from an amoebozoan stress response. (A). In solitary amoebas, starvation or drought stress increases intracellular cAMP levels to activate (PKA), which induces the transition from growing trophozoite into walled dormant cyst. The cAMP phosphodiesterase, RegA, inhibits this process by hydrolysing cAMP; it bears a conserved response regulator domain that is the target for phosphorylation/dephosphorylation by sensor histidine kinases/phosphatase (SHK/Ps) that, respectively, activate/inactivate the hydrolytic activity. The signal module of SHK/Ps, RegA, PKA, and AcrA is conserved throughout Amoebozoa. (B,C) In the multicellular Dictyostelids, this stress pathway came under control of signals exchanged between the cells that regulate the differentiation of walled spores and stalk cells. See main text for details. Other abbreviations: AcrA, AcgA, AcaA: adenylate cyclases R, G, and A; PKA: cAMP-dependent protein kinase; cAR: cell surface cAMP receptor; DhkC: sensor histidine kinase C; DhkA: sensor histidine phosphatase A; TagC: tight aggregate C—a protease; AcbA: acetyl-coA-binding protein A, the precursor of SDF2: spore differentiation factor 2—a peptide; DIF-1: differentiation factor 1—a chlorinated polyketide; c-di-GMP: 3’,5’-cyclic diguanylic acid.
